Proposed activation pathway and domain structure of Nrf1
Inhibition of NGLY1 Inactivates the Transcription Factor Nrf1 and Potentiates Proteasome Inhibitor Cytotoxicity. Frederick M. Tomlin, et al. ACS Cent Sci. 2017 Nov 22;3(11):1143-1155. PMC5704294, Figure 1

Proposed activation pathway and domain structure of Nrf1. (A) (1) Full length Nrf1 is glycosylated in the ER lumen (Pro-Nrf1) and subsequently retrotranslocated to the cytosol by VCP/p97. (2) ER membrane-bound Pro-Nrf1 is de-N-glycosylated by NGLY1. (3) The protease DDI2 cleaves Nrf1 between W103 and L104 and releases the active p95 form into the cytosol. (4) Nrf1 is immediately degraded by the proteasome and thus maintained at low levels in the cell. (5) In cells with insufficient proteasome capacity due to chemical inhibition or an overload of misfolded proteins, active Nrf1 accumulates and migrates to the nucleus, where it heterodimerizes with cofactors (small Maf proteins), binds to chromosomal targets, and activates the synthesis of PSMs. (B) Domain structure of Nrf1 with ER transmembrane domain, site of DDI2 proteolysis, and possible N-glycosylation sites labeled in red. The N-terminal domain (NTD) contains the transmembrane sequence that anchors Nrf1 within the ER membrane and the proteolytic cleavage site for DDI2 between W103 and L104. The transactivation domain (TAD) comprises the two acidic domains (AD1, AD2) and the Asn/Ser/Thr-rich region (NST) with eight predicted N-glycosylation sites (orange). The serine-rich region (SR) was found to be multiply O-GlcNAcylated, and its glycosylation status dictates the ubiquitination of the transcription factor. The Nrf2-ECH homology 6-like domain (Neh6L) is conserved in two relatives of Nrf1, Nrf2 and Nrf3. The DNA binding domain comprises the cap ’n’ collar (CNC) and the basic leucine zipper domain (bZIP), which enable heterodimerization with Maf proteins before binding to the DNA. The C-terminal domain (CTD) also contributes to transcription factor activity.

Text mining of the figure suggests these Homo sapiens genes: NGLY1, NRF1, MAF, DDI2, CTD
